Pathway figure: Exemplary metabolic sketch of BSC Rubrobacteraceae species based on the most abundant MAG
Paper: Distribution of Mixotrophy and Desiccation Survival Mechanisms across Microbial Genomes in an Arid Biological Soil Crust Community. Dimitri V. Meier, et al. mSystems. 2021 Jan-Feb;6(1):e00786-20. PMC7901476, F6

Caption: Exemplary metabolic sketch of BSC Rubrobacteraceae species based on the most abundant MAG. The sketch illustrates basic energy generation and C acquisition mechanisms, as well as some stress resistance and survival mechanisms. Rubrobacteraceae encode genetic potential for a mixotrophic lifestyle with rhodopsin and a high-affinity hydrogenase to generate proton motive force. The exact functions of CO dehydrogenase and propane monooxygenase homologs are yet to be determined. The C metabolism is optimized for efficient C utilization by using phosphotransferase sugar import systems (PTS) and glyoxylate bypass of the TCA cycle. It is important to note the absence of terminal cytochrome c oxidase in the respiratory chain and exclusive reliance on the manganese-based catalase for combating reactive oxygen species (ROS). DNA-binding rubrerythrin might also contribute to preventing ROS damage to DNA. Also note the presence of an additional homolog of PolA polymerase (COG0749), key in double-stranded DNA break repair. For pathway evaluation, RAST annotations were analyzed with Pathway Tools v.24 (), and missing enzymes, usually due to the absence of an EC number in the annotation or the use of an uncommon synonymous enzyme name, were searched manually in RAST and other annotations of the MAGs. The depicted pathways are simplified versions of pathway depictions in the MetaCyc database () used by Pathway Tools software.
